Reaction: Riboflavin-5-phosphate + 2-Hydroxyhexanoate <-> 2-Oxohexanoate + Reduced FMN (SABIO-RK)

Pseudomonas putida: (S)-mandelate dehydrogenase (EC 1.1.99.31), mdlB (P20932). Source: Role of glycine 81 in (S)-mandelate dehydrogenase from Pseudomonas putida in substrate specificity and oxidase activity (PMID 15311930).
  2-Hydroxyhexanoate + Riboflavin-5-phosphate => 2-Oxohexanoate + Reduced FMN; recombinant; pH 7.5, 20 °C; kcat 0.34 ± 0.02 s^-1, Km(2-Hydroxyhexanoate) 0.0049 ± 0.0004 M
  Riboflavin-5-phosphate + 2-Hydroxyhexanoate => 2-Oxohexanoate + Reduced FMN